MNXR206527: reaction in the MetaNetX namespace

Reaction: 12-oxo-c-LTB3 (MNXM1560398) = glutathione (MNXM490899) + 12-oxo-leukotriene B4 (MNXM6635)
Mass and charge balanced.
Compounds:
- 12-oxo-c-LTB3 (MNXM1560398; vmhM:CE5531), C30H45N3O10S, charge -2, SMILES CCCCCC=CCC(=O)CC=CC=CC(SCC(N=C([O-])CCC(N)C(=O)O)C(O)=NCC(=O)O)C(O)CCCC(=O)[O-]
- glutathione (MNXM490899; chebi:57925), C10H16N3O6S, charge -1, SMILES [NH3+][C@@H](CCC(=O)N[C@@H](CS)C(=O)NCC(=O)[O-])C(=O)[O-]
- 12-oxo-leukotriene B4 (MNXM6635; chebi:133309), C20H29O4, charge -1, SMILES CCCCC/C=C\CC(=O)/C=C/C=C/C=C\[C@@H](O)CCCC(=O)[O-]

The same reaction in each source database:
- VMH RE1818C: Reduced glutathione + 12-oxo-leukotriene B4 => 12-oxo-c-LTB3
- VMH RE1818M: Reduced glutathione + 12-oxo-leukotriene B4 => 12-oxo-c-LTB3
- VMH RE1818R: Reduced glutathione + 12-oxo-leukotriene B4 => 12-oxo-c-LTB3
- VMH RE1818X: Reduced glutathione + 12-oxo-leukotriene B4 => 12-oxo-c-LTB3
